Setd2 (MGI:MGI:1918177)
Organism: Mus musculus
Type: Gene Ontology causal activity model

Annotated activities:
- Setd2 has histone H3K36 methyltransferase activity [mutant phenotype: PMID 18157086, PMID 24036311]
- Setd2 acts causally upstream of or within regulation of gene expression [mutant phenotype: PMID 20133625]
- Setd2 acts causally upstream of or within morphogenesis of a branching structure [mutant phenotype: PMID 20133625]
- Setd2 acts causally upstream of or within angiogenesis [mutant phenotype: PMID 20133625]
- Setd2 acts causally upstream of or within stem cell development [mutant phenotype: PMID 20133625]
- Setd2 acts causally upstream of or within peptidyl-lysine trimethylation [mutant phenotype: PMID 18157086]
- Setd2 acts causally upstream of or within pericardium development [mutant phenotype: PMID 20133625]
- Setd2 acts causally upstream of or within embryonic cranial skeleton morphogenesis [mutant phenotype: PMID 20133625]
- Setd2 acts causally upstream of or within neural tube closure [mutant phenotype: PMID 20133625]
- Setd2 acts causally upstream of or within coronary vasculature morphogenesis [mutant phenotype: PMID 20133625]
- Setd2 acts causally upstream of or within mesoderm morphogenesis [mutant phenotype: PMID 20133625]
- Setd2 acts causally upstream of or within forebrain development [mutant phenotype: PMID 20133625]
- Setd2 acts causally upstream of or within embryonic placenta morphogenesis [mutant phenotype: PMID 20133625]
- Setd2 acts causally upstream of or within embryonic organ development [mutant phenotype: PMID 20133625]
- Setd2 acts causally upstream of or within cell migration involved in vasculogenesis [mutant phenotype: PMID 20133625]
- Setd2 acts causally upstream of or within vasculogenesis [mutant phenotype: PMID 20133625]
Other statements:
- Setd2 (located in nucleus) [direct assay: PMID 11092755]